MIBiG BGC0001718: okaramine D

Organism: Aspergillus aculeatus ATCC 16872 (NCBI taxon 690307)
Biosynthetic class: NRPS, Type I
Locus: NW_017962980.1, positions 582792-598007
Annotation: completeness unknown, quality questionable.

Compounds
okaramine D: C33H34N4O6, 582.2478 Da; SMILES CO[C@@H]1[C@@]2(O)N(C(=O)\C3=C\C4=C(NC5=C4C=CC=C5)C(C)(C)\C=C/N3C2=O)[C@]23[C@H](CO)C(C)(C)N2C2=C(C=CC=C2)[C@]13O; database ids npatlas:NPA09135

Genes, in cluster order
ASPACDRAFT_115976 (XP_020057667.1; 1997 aa, - strand): uncharacterized protein. predicted role: biosynthetic; domain order AMP-binding - PCP - Condensation_DCL - PP-binding - Condensation_DCL
ASPACDRAFT_115979 (XP_020057668.1; 450 aa, + strand): uncharacterized protein. predicted role: other
ASPACDRAFT_26742 (XP_020057669.1; 415 aa, - strand): uncharacterized protein. predicted role: biosynthetic; domains dmat
ASPACDRAFT_77104 (XP_020057670.1; 528 aa, + strand): uncharacterized protein. predicted role: biosynthetic, additional; domains p450
ASPACDRAFT_77105 (XP_020057671.1; 299 aa, + strand): uncharacterized protein. predicted role: biosynthetic, additional; domains PhyH

Assembly line
Module Unk01 on ASPACDRAFT_115976 (NRPS type1): adenylation selecting tryptophan [Structure-based inference [PMID 28631282]]

References: PMID 28631282